Transport systems of one family in the Transporter Classification Database (α-Type Channels).

The ion channel viral protein U, Vpu of 81 aas and 1 TMS. Vpu(1-32), forms a helix bundle with characteristic open states. Different amilorides inhibit channel activity (Römer et al. 2004). The mutation A18H converts a non-specific channel to a selective proton channel that is sensitive to rimantadine (Sharma et al., 2011). Vpu forms stable pentamers (Padhi et al. 2013). The mechanism of Vpu, a weakly conducting cation-selective channel that assists in detachment of the virion from infected cells, has been proposed (Padhi et al. 2014). Interactions of Vpu with host cellular constituents have been reviewed (González 2015). Vpu forms large homo aggregates of 16 or 32 subunits (Lin et al. 2016). Vpu is involved in the enhancement of virion release via formation of an ion channel. Cyclohexamethylene amiloride (Hma) inhibits ion channel activity. A putative binding site for Hma blockers in a pentameric model bundle built of parallel aligned helices of the first 32 residues of Vpu was found near Ser-23. Hma orientates along the channel axis with its alkyl ring pointing inside the pore, which leads to a blockage of the pore (Lemaitre et al. 2004).
  Example: Vpu of HIV-1 virus [Viruses]
  Substrates: ion
  Protein: vpu (P05919) - Protein Vpu - Human immunodeficiency virus type 1 group M subtype B (isolate HXB2) (HIV-1) - 1 TMS - Host membrane / Single-pass type I membrane protein
  Structures: 2N29
  PMIDs: 3040055, 8794357

Vpu protein of 81 aas and 1 TMS. It preferentially transports monovalent cations, Na+ and K+ (Scott and Griffin 2015).
  Example: Vpu of HIV1
  Substrates: ion, sodium(1+), potassium(1+), cation
  Protein: AJP61612.1 - vpu protein - Human immunodeficiency virus 1 - 1 TMS

Simian immunodeficiency virus (SIV) Vpu of 79 aas and 1 TMS.
  Example: Vpu of Simian immunodeficiency virus (SIV)
  Substrates: ion
  Protein: B9V2W6 - Vpu protein - Simian immunodeficiency virus (SIV) - 1 TMS

Simian immunodeficiency virus (SIV) Vpu protein of 83 aas and 1 TMS
  Example: Vpu of Simian immunodeficiency virus (SIV)
  Substrates: ion
  Protein: Q5MYY3 - Vpu protein - Simian immunodeficiency virus (SIV) - 1 TMS

Simian immunodeficiency virus (SIV) Vpu of 79 aas and 1 TMS.
  Example: Vpu of Simian immunodeficiency virus (SIV)
  Substrates: ion
  Protein: AJT49618 - AJT49618.1 vpu protein - Simian immunodeficiency virus - 1 TMS

Vpu of 85 aas and 1 TMS of Human immunodeficiency virus 1
  Example: Vpu of Human immunodeficiency virus 1
  Substrates: ion
  Protein: Q6Y8U3 - Vpu protein - Human immunodeficiency virus 1 - 1 TMS

This is The Human Immunodeficiency Virus Type I, HIV-1 (Retrovirdiac) Vpu Channel (Vpu-C) Family (TC 1.A.40).